EC 1.2.1.19: aminobutyraldehyde dehydrogenase (BRENDA) (part 4 of 4)

Purification:
- ammonium sulfate, DEAE Sephacel, hydroxyapatite, 5'-AMP Sepharose 4B, Mono Q, TSK-GEL; Avena sativa [Livingstone 2002]
- cobalt- or nickel-charged IDA-Sepharose column chromatography and Resource Q column chromatography; Pisum sativum [Tylichova 2010]
- from putrescine-grown cells, using ammonium sulfate fractionation and column chromatography on Sephacryl S-300, DEAE-Sephacel and Blue-Sepharose CL6B; Escherichia coli [Prieto 1987]
- from putrescine-grown cells, using column chromatography on DEAE-cellulose, DEAE-Sephadex A-50, Sephadex G-200, Hydroxylapatite and Sephadex G-200 in 150 mM NaCl; Pseudomonas sp. [Callewaert 1974]
- native enzyme 27.22fold from germinated seeds by ammonium sulfate fractionation, desalting gel filtration, and anion exchange chromatography; Glycine max [Yin 2013]
- recombinant His-tagged enzyme from in Escherichia coli by affinity chromatography; Arabidopsis thaliana [Zarei 2016]
- recombinant His-tagged isozyme AMADH1 from Escherichia coli strain BL21(DE3) by nickel affinity chromatography; Lycium ruthenicum [Liu 2018]
- recombinant His-tagged isozyme AMADH2 from Escherichia coli strain BL21(DE3) by nickel affinity chromatography; Lycium ruthenicum [Liu 2018]
- to homogeneity by ammonium sulfate precipitation, anion-exchange chromatography and hydrophobic interaction chromatography; Escherichia coli [Samsonova 2005]
- using ammonium sulfate fractionation and column chromatography on DEAE-cellulose, AMP-Sepharose, Sephadex G-200 and NAD+-Sepharose; Rattus norvegicus [Tago 1982]
- using CM-trisacryl, DEAE-Sephacel, 5'-AMP-Sepharose affinity chromatography, and fast protein liquid chromatography on a mono-Q column; Bos taurus [Lee 1995]
- using column chromatography on DEAE-cellulose; Pseudomonas putida [Shimizu 1988]
- using column chromatography on DEAE-cellulose, DEAE-Toyopearl, Toyopearl HW-55 and Affi-Gel Blue; Pseudomonas putida [Yorifuji 1986]
- using column chromatography on DEAE-cellulose, hydroxylapatite, Sephacryl S-300 and Phenyl-Superose and isoelectrofocusing; Rattus norvegicus [Testore 1995]
- using column chromatography on hydroxylapatite, precipitation with ammonium sulfate, column chromatography on Sephacryl S-300, Phenyl-superose, 5'-AMP-Sepharose and hydroxylapatite; Rattus norvegicus [Testore 1999]
- using protamine, ammonium sulfate, acetone and column chromatography on DEAE-cellulose; Pseudomonas fluorescens [Jakoby 1959]

Application:
- AMADH may participate in processes of adaptation to stress events caused by mechanical injury, which involve polyamine catabolism, GABA production and lignification; Pisum sativum [Petrivalsky 2007]
- synthesis (the enzyme is useful for GABA production in an engineered strain of Corynebacterium glutamicum produces 5.3 g/l of GABA); Escherichia coli [Jorge 2016]

Names used:
- cf. EC 1.2.1.8; Arabidopsis thaliana [Zarei 2016]
- see also EC 1.2.1.8; Lycium ruthenicum [Liu 2018]
- 4-aminobutanal dehydrogenase; Malus domestica [Zarei 2015]
- 4-aminobutyraldehyde dehydrogenase; Pisum sativum, Arabidopsis thaliana, Solanum lycopersicum, Zea mays [Tylichova 2010, Shelp 2012, Froemmel 2015, Kopecny 2013]
- ABALDH; Escherichia coli, Pisum sativum [Samsonova 2005, Tylichova 2010, Froemmel 2015]
- ALDH10A8; Arabidopsis thaliana [Zarei 2016]
- ALDH10A9; Arabidopsis thaliana [Zarei 2016]
- AMADH; Avena sativa, Pisum sativum, Glycine max, Malus domestica, Arabidopsis thaliana, Daucus carota, Lycium ruthenicum [Livingstone 2002, Petrivalsky 2007, Froemmel 2015, Yin 2013, Zarei 2015, Zarei 2016, Hou 2022, Liu 2018]
- AMADH1; Malus domestica, Lycium ruthenicum [Zarei 2015, Liu 2018]
- AMADH1 (isozyme); Pisum sativum [Tylichova 2010]
- AMADH2; Malus domestica, Lycium ruthenicum [Zarei 2015, Liu 2018]
- AMADH2 (isozyme); Pisum sativum [Tylichova 2010]
- aminoaldehyde dehydrogenase; Pisum sativum, Glycine max, Daucus carota, Lycium ruthenicum [Petrivalsky 2007, Tylichova 2010, Froemmel 2015, Yin 2013, Hou 2022, Liu 2018]
- BADH; Lycium ruthenicum [Liu 2018]
- betaine aldehyde dehydrogenase; Lycium ruthenicum [Liu 2018]
- gadbh; Synechocystis sp. PCC 6803 [BRENDA reference 763594]
- gamma-aminobutanal dehydrogenase; Synechocystis sp. PCC 6803 [BRENDA reference 763594]
- gamma-aminobutyraldehyde dehydrogenase; Escherichia coli [Samsonova 2005, Jorge 2016]
- MdAMADH1; Malus domestica [Zarei 2015]
- MdAMADH2; Malus domestica [Zarei 2015]
- NAD+-aminoaldehyde dehydrogenase; Malus domestica [Zarei 2015]
- NAD+-dependent aminoaldehyde dehydrogenase; Arabidopsis thaliana [Zarei 2016]
- PatD; Escherichia coli [Jorge 2016]
- PsAMADH 1; Pisum sativum [Froemmel 2015]
- PsAMADH 2; Pisum sativum [Froemmel 2015]
- SlAMADH1; Solanum lycopersicum [Kopecny 2013]
- SlAMADH2; Solanum lycopersicum [Kopecny 2013]
- YdcW; Escherichia coli [Samsonova 2005]
- ZmAMADH1a; Zea mays [Kopecny 2013]
- ZmAMADH1b; Zea mays [Kopecny 2013]
- ZmAMADH2; Zea mays [Kopecny 2013]

Specific activity (µmol/min/mg):
- 13.71 purified native enzyme, substrate 4-aminobutanal, pH 8.0, 37°C; Glycine max [Yin 2013]

Temperature Range [°C]:
- 20 60 activity range, profile overview; Glycine max [Yin 2013]

Temperature Stability [°C]:
- 50 60 purified enzyme, pH 8.0, rapid inactivation above 50°C, loss of almost 50% activity at 60°C; Glycine max [Yin 2013]

pH Optimum:
- 8; Glycine max [Yin 2013]

pH Range:
- 3 9 AMADH activity increases with a pH ranging from pH 3.0 to pH 8.0, but it decreases drastically when pH continuously rises from pH 8.0 to pH 10.0. At pH 9.0, the activity decreases by 75% compared to pH 8.0; Glycine max [Yin 2013]

References:
[Prieto 1987] Prieto, M.I.; Martin, J.; Balana-Fouce, R.; Garrido-Pertierra, A. Properties of gamma-aminobutyraldehyde dehydrogenase from Escherichia coli (1987), Biochimie, 69, 1161-1168.
[Tago 1982] Tago, K.; Kurioka, S.; Matsuda, M. 4-Aminobutyraldehyde dehydrogenase activity in rat brain (1982), J. Neurochem., 39, 803-809.
[Callewaert 1974] Callewaert, D.M.; Rosemblatt, M.S.; Tchen, T.T. Purification and properties of 4-aminobutanal dehydrogenase from a Pseudomonas species (1974), J. Biol. Chem., 249, 1737-1741.
[Jakoby 1959] Jakoby, W.B.; Fredericks, J. Pyrrolidine and putrescine metabolism: gamma-aminobutyraldehyde dehydrogenase (1959), J. Biol. Chem., 234, 2145-2150.
[Yorifuji 1986] Yorifuji, T.; Koike, K.; Sakurai, T.; Yokoyama, K. 4-Aminobutyraldehyde and 4-guanidinobutyraldehyde dehydrogenase for arginine degradation in Pseudomonas putida (1986), Agric. Biol. Chem., 50, 2009-2016.
[Shimizu 1988] Shimizu, E.; Tabata, Y.; Hayakawa, R.; Yorifuji, T. Specific measurement of putrescine with putrescine oxidase and aminobutyraldehyde dehydrogenase (1988), Agric. Biol. Chem., 52, 2865-2871.
[Lee 1995] Lee, J.E.; Cho, Y.D. Immunocytochemical and ultrastructural study of localization of the gamma-aminobutyraldehyde dehydrogenase in the bovine brain (1995), Mol. Cells, 5, 167-170.
[Testore 1995] Testore, G.; Colombatto, S.; Silvagno, F.; Bedino, S. Purification and kinetic characterization of gamma-aminobutyraldehyde dehydrogenase from rat liver (1995), Int. J. Biochem. Cell Biol., 27, 1201-1210.
[Testore 1999] Testore, G.; Cravanzola, C.; Bedino, S. Aldehyde dehydrogenase from rat intestinal mucosa: purification and characterization of an isozyme with high affinity for gamma-aminobutyraldehyde (1999), Int. J. Biochem. Cell Biol., 31, 777-786.
[Livingstone 2002] Livingstone, J.R.; Yoshida, I.; Tarui, Y.; Hirooka, K.; Yamamoto, Y.; Tsutui, N.; Hirasawa, E. Purification and properties of aminoaldehyde dehydrogenase from Avena sativa (2002), J. Plant Res., 115, 393-400.
[Samsonova 2005] Samsonova, N.N.; Smirnov, S.V.; Novikova, A.E.; Ptitsyn, L.R. Identification of Escherichia coli K12 YdcW protein as a gamma-aminobutyraldehyde dehydrogenase (2005), FEBS Lett., 579, 4107-4112.
[Petrivalsky 2007] Petrivalsky, M.; Brauner, F.; Luhova, L.; Gagneul, D.; Sebela, M. Aminoaldehyde dehydrogenase activity during wound healing of mechanically injured pea seedlings (2007), J. Plant Physiol., 164, 1410-1418.
[Tylichova 2010] Tylichova, M.; Kopecny, D.; Morera, S.; Briozzo, P.; Lenobel, R.; Snegaroff, J.; Sebela, M. Structural and functional characterization of plant aminoaldehyde dehydrogenase from Pisum sativum with a broad specificity for natural and synthetic aminoaldehydes (2010), J. Mol. Biol., 396, 870-882.
[Shelp 2012] Shelp, B.J.; Bozzo, G.G.; Trobacher, C.P.; Zarei, A.; Deyman, K.L.; Brikis, C.J. Hypothesis/review: contribution of putrescine to 4-aminobutyrate (GABA) production in response to abiotic stress (2012), Plant Sci., 193-194, 130-135.
[Froemmel 2015] Froemmel, J.; Sebela, M.; Demo, G.; Lenobel, R.; Pospisil, T.; Soural, M.; Kopecny, D. N-acyl-omega-aminoaldehydes are efficient substrates of plant aminoaldehyde dehydrogenases (2015), Amino Acids, 47, 175-187 .
[Jorge 2016] Jorge, J.M.; Leggewie, C.; Wendisch, V.F. A new metabolic route for the production of gamma-aminobutyric acid by Corynebacterium glutamicum from glucose (2016), Amino Acids, 48, 2519-2531 .
[Yin 2013] Yin, Y.; Yang, R.; Wu, J.; Gu, Z. Partial purification, characterization and cDNA cloning of aminoaldehyde dehydrogenase in germinated soybean (Glycine max L.) (2013), Eur. Food Res. Technol., 237, 731-738 .
[Zarei 2015] Zarei, A.; Trobacher, C.P.; Shelp, B.J. NAD+-aminoaldehyde dehydrogenase candidates for 4-aminobutyrate (GABA) and beta-alanine production during terminal oxidation of polyamines in apple fruit (2015), FEBS Lett., 589, 2695-2700 .
[Kopecny 2013] Kopecny, D.; Koncitikova, R.; Tylichova, M.; Vigouroux, A.; Moskalikova, H.; Soural, M.; Sebela, M.; Morera, S. Plant ALDH10 family identifying critical residues for substrate specificity and trapping a thiohemiacetal intermediate (2013), J. Biol. Chem., 288, 9491-9507 .
[Zarei 2016] Zarei, A.; Trobacher, C.P.; Shelp, B.J. Arabidopsis aldehyde dehydrogenase 10 family members confer salt tolerance through putrescine-derived 4-aminobutyrate (GABA) production (2016), Sci. Rep., 6, 35115 .
[Hou 2022] Hou, Y.; Ren, H.; Wang, K.; Cao, S.; Zheng, Y.; Wei, Y.; Shao, X.; Wang, H.; Xu, F. Influence of fresh-cut process on gamma-aminobutyric acid (GABA) metabolism and sensory properties in carrot (2022), J. Food Sci. Technol., 59, 552-561 .
[Liu 2018] Liu, Y.; Song, Y.; Zeng, S.; Patra, B.; Yuan, L.; Wang, Y. Isolation and characterization of a salt stress-responsive betaine aldehyde dehydrogenase in Lycium ruthenicum Murr (2018), Physiol. Plant., 163, 73-87 .
[BRENDA reference 763594] BRENDA reference 763594